Sjogren-Larsson syndrome
KEGG disease H00162
Category: Congenital disorder of metabolism

Sjogren-Larsson syndrome is an autosomal recessive neurocutaneous disorder caused by deficiency of microsomal fatty aldehyde dehydrogenase in fatty alcohol metabolism and characterized by congenital ichthyosis.

[Genes]
- ALDH3A2; aldehyde dehydrogenase (aldehyde dehydrogenase 3 family member A2)

[Pathways]
- Fatty acid degradation (hsa00071)

[Classification]
- Human diseases > Congenital disorders of metabolism > Congenital disorders of lipid/glycolipid metabolism
- Human diseases in ICD-11 classification > 05 Endocrine, nutritional or metabolic diseases > Metabolic disorders > Inborn errors of metabolism > 5C52  Inborn errors of lipid metabolism

[Cross-references]
- ICD-11: 5C52.03
- ICD-10: E71.3
- MeSH: D016111
- OMIM: 270200

[References]
- Gordon N. Sjogren-Larsson syndrome. Dev Med Child Neurol 49:152-4 (2007) doi:10.1111/j.1469-8749.2007.00152.x
- Rizzo WB. Sjogren-Larsson syndrome: molecular genetics and biochemical pathogenesis of fatty aldehyde dehydrogenase deficiency. Mol Genet Metab 90:1-9 (2007) doi:10.1016/j.ymgme.2006.08.006
- Rizzo WB and Carney G. Sjogren-Larsson syndrome: diversity of mutations and polymorphisms in the fatty aldehyde dehydrogenase gene (ALDH3A2). Hum Mutat 26:1-10 (2005) doi:10.1002/humu.20181
